MNXR205452: reaction in the MetaNetX namespace

Reaction: (S)-carnitine (MNXM1105736) [side 1] + 12Z,15Z,18Z,21Z-Tetracosatetraenoylcarnitine (MNXM1560477) [side 2] = (S)-carnitine (MNXM1105736) [side 2] + 12Z,15Z,18Z,21Z-Tetracosatetraenoylcarnitine (MNXM1560477) [side 1]
Mass and charge balanced. Transport between compartments.
Compounds:
- (S)-carnitine (MNXM1105736; chebi:11060), C7H15NO3, charge 0, SMILES C[N+](C)(C)C[C@@H](O)CC(=O)[O-]
- 12Z,15Z,18Z,21Z-Tetracosatetraenoylcarnitine (MNXM1560477; vmhM:M00316), C31H53NO4, charge 0, SMILES CCC=CCC=CCC=CCC=CCCCCCCCCCCC(=O)OC(CCC(=O)[O-])[N+](C)(C)C

The same reaction in each source database:
- VMH HMR_2878: L-Carnitine [endoplasmic reticulum] + 12Z,15Z,18Z,21Z-Tetracosatetraenoylcarnitine [cytosol] => L-Carnitine [cytosol] + 12Z,15Z,18Z,21Z-Tetracosatetraenoylcarnitine [endoplasmic reticulum]
